# ATP-dependent RNA helicase DDX60
KEGG ortholog K20103
Symbol: DDX60
EC: 5.6.2.7

[Functional classification]
* KEGG Orthology (KO) > Brite Hierarchies > Protein families: genetic information processing > Messenger RNA biogenesis
* Enzymes > 5. Isomerases > 5.6  Isomerases altering macromolecular conformation > 5.6.2  Enzymes altering nucleic acid conformation > 5.6.2.7  DEAD-box RNA helicase
* Messenger RNA biogenesis > Eukaryotic type > mRNA degradation factors > 3'-5' decay > Exosome cofactors

[Genes in model organisms]
* Homo sapiens (human): DDX60, DDX60L
* Mus musculus (house mouse): Ddx60
* Caenorhabditis elegans (nematode): C28H8.3
* Rattus norvegicus (rat): Ddx60, 134478918
* Schizosaccharomyces pombe (fission yeast): SPOM_SPAC694.02

[Cross-references]
* GO: 0003724

[References]
* Miyashita M et al. DDX60, a DEXD/H box helicase, is a novel antiviral factor promoting RIG-I-like receptor-mediated signaling. Mol Cell Biol 31:3802-19 (2011) PMID:21791617
